actr2b (ZFIN:ZDB-GENE-050410-4)
Organism: Danio rerio
Type: Gene Ontology causal activity model

Annotated activities:
- actr2b acts causally upstream of or within primitive erythrocyte differentiation [mutant phenotype: PMID 24240475]